# (-)-Camphor
KEGG compound C00809
Also called: (-)-Bornan-2-one; (1S,4S)-1,7,7-Trimethylbicyclo[2.2.1]heptan-2-one

Properties
* Formula: C10H16O
* Exact mass: 152.1201
* Mol weight: 152.23

Reactions
* (-)-Borneol + NAD+ <=> (-)-Camphor + NADH + H+ (R02945, EC 1.1.1.227)
* (-)-Camphor + Reduced putidaredoxin + Oxygen <=> (-)-3-exo-Hydroxycamphor + Oxidized putidaredoxin + H2O (R13092, EC 1.14.15.1)

Pathways
* Pinene, camphor and geraniol degradation (map00907)
* Microbial metabolism in diverse environments (map01120)
* Inflammatory mediator regulation of TRP channels (map04750)

Classification
* Lipids > PR  Prenol lipids > PR01 Isoprenoids > PR0102 C10 isoprenoids (monoterpenes) > PR010212 Bicyclic monoterpenoids
* Phytochemical compounds > Terpenoids > Monoterpenoids (C10) > Cyclic monoterpenes

Cross-references
* CAS: 464-48-2
* PubChem: 4067
* LIPIDMAPS: LMPR0102120001
* KNApSAcK: C00000135
* NIKKAJI: J67.498B
